Biotin biosynthesis in Acidothermus cellulolyticus (strain ATCC 43068 / DSM 8971 / 11B)

Class: Cofactor biosynthesis

Sub-pathway: biotin from 7,8-diaminononanoate
Step 2 of 2: Biotin synthase, gene bioB (Acel_1035), UniProt A0LTP8, EC 2.8.1.6
  (4R,5S)-dethiobiotin + (sulfur carrier)-SH + 2 reduced [2Fe-2S]-[ferredoxin] + 2 S-adenosyl-L-methionine = (sulfur carrier)-H + biotin + 2 5'-deoxyadenosine + 2 L-methionine + 2 oxidized [2Fe-2S]-[ferredoxin] [RHEA:22060]
  Cofactors: [4Fe-4S] cluster, [2Fe-2S] cluster
  Function: Catalyzes the conversion of dethiobiotin (DTB) to biotin by the insertion of a sulfur atom into dethiobiotin via a radical-based mechanism.
  Evidence for the pathway: by sequence model
